Candidate Homo sapiens genes, from OCR of the figure and alias matching: TREM2, MTOR, NLRP3

Caption: Energy metabolic disorder and inflammation of microglia in AD in response to therapy. When exposed to the AD environment, microglia polarizing to pro-inflammatory ‘M1’ phenotypes release many inflammatory cytokines. Microglia activate TLRs, which, in turn activate the TREM2/AKT/mTOR signaling pathway, leading to the upregulation of HIF-1α, GLUT, and PKM2. This results in reduced OXPHOS, leading to the production of reactive oxygen species (ROS) and inflammatory factors. Furthermore, the TREM2/AKT/mTOR and TLR4/NF-κB signaling pathways directly activate NLRP3, promoting inflammatory gene expression and further enhancing glycolysis. The drugs indicated in yellow text boxes act through target genes (in red) to induce anti-inflammatory responses and regulate microglial polarization and energy metabolic disorder, ultimately aiming to alleviate or treat AD.
Paper: Neuroinflammation of Microglial Regulation in Alzheimer’s Disease: Therapeutic Approaches. Haiyun Chen, et al. Molecules. 2024 Apr;29(7):1478. PMC11013124, F1
Pathway figure: Neuroinflammation of Microglial Regulation in Alzheimer’s Disease: Therapeutic Approaches
